protein Cut8
KEGG ortholog K11888
Symbol: CUT8, STS1

Functional classification:
- KEGG Orthology (KO) > Brite Hierarchies > Protein families: genetic information processing > Proteasome
- Proteasome > Eukaryotic proteasome > Proteasome interacting proteins (PIPs) > Other PIPs

Genes in model organisms:
- Saccharomyces cerevisiae (budding yeast): STS1
- Schizosaccharomyces pombe (fission yeast): cut8

References:
- Romero-Perez L et al. Sts1 can overcome the loss of Rad23 and Rpn10 and represents a novel regulator of the ubiquitin/proteasome pathway. J Biol Chem 282:35574-82 (2007) PMID:17916559
